Possible Homo sapiens genes, matched automatically to the figure's text: SKP2, CDK6, CDK4, E2F4, CDC25A, CDK2, E2F1, E2F2, E2F3, CDC45, CDC6, DBF4, CDC7, CHEK1
Possible Mus musculus genes, matched automatically to the figure's text: ras, Skp2, Cdk6, Cdk4, E2f4, Cdc25a, Cdk2, E2f1, E2f2, E2f3, Cdc45, Cdc6, Dbf4, Cdc7, Chek1

Caption: Association of MSI1 expression with cell cycle related genes. Schematic representation of the G1/S focus part of the KEGG: cell_cycle pathway according to (https://www.genome.jp/, accessed on 30 March 2021). For the entire pathway please refer to . Published MSI1 target transcripts are depicted in green. Genes that were positively correlated to MSI1 in more than 50% of cancer entities are shown in red. Genes that belong to both categories are shown in dual color. Created with www.BioRender.com, accessed on 31 March 2021.
Paper: Musashi–1—A Stemness RBP for Cancer Therapy?. Nadine Bley, et al. Biology (Basel). 2021 May;10(5):407. PMC8148009, F3
Pathway figure: Musashi–1—A Stemness RBP for Cancer Therapy?
